photon (378 to 482 nm, violet/blue) (cpd30504) in ModelSEED biochemistry

Formed in:
- photon (380 to 750 nm, visible spectrum) [third compartment] <=> 4.26984e-05 photon (281 to 306 nm, UVB) [inside] + 0.0882531 photon (406 to 454 nm, indigo/blue) [outside] + 0.187391 photon (378 to 482 nm, violet/blue) [outside] + 0.114958 photon (417 to 472 nm, indigo/blue) [outside] + 0.195815 photon (451 to 526 nm, blue/green) [inside] + 0.185664 photon (608 to 666 nm, orange/red) [outside] + 0.0836165 photon (659 to 684 nm, red) [outside] + 0.0944049 photon (662 to 691 nm, red) [outside] (rxn34330)
- photon (380 to 750 nm, visible spectrum) [third compartment] <=> 0.00912663 photon (281 to 306 nm, UVB) [inside] + 0.107054 photon (406 to 454 nm, indigo/blue) [outside] + 0.224062 photon (378 to 482 nm, violet/blue) [outside] + 0.133592 photon (417 to 472 nm, indigo/blue) [outside] + 0.209677 photon (451 to 526 nm, blue/green) [inside] + 0.171752 photon (608 to 666 nm, orange/red) [outside] + 0.0728979 photon (659 to 684 nm, red) [outside] + 0.0843155 photon (662 to 691 nm, red) [outside] (rxn34331)
- photon (380 to 750 nm, visible spectrum) [third compartment] <=> 1.65225e-05 photon (281 to 306 nm, UVB) [inside] + 0.00999388 photon (406 to 454 nm, indigo/blue) [outside] + 0.0246023 photon (378 to 482 nm, violet/blue) [outside] + 0.0162762 photon (417 to 472 nm, indigo/blue) [outside] + 0.053691 photon (451 to 526 nm, blue/green) [inside] + 0.229913 photon (608 to 666 nm, orange/red) [outside] + 0.127541 photon (659 to 684 nm, red) [outside] + 0.152917 photon (662 to 691 nm, red) [outside] (rxn34332)
- photon (380 to 750 nm, visible spectrum) [third compartment] <=> 0.0226083 photon (281 to 306 nm, UVB) [inside] + 0.152956 photon (406 to 454 nm, indigo/blue) [outside] + 0.231224 photon (378 to 482 nm, violet/blue) [outside] + 0.152106 photon (417 to 472 nm, indigo/blue) [outside] + 0.110378 photon (451 to 526 nm, blue/green) [inside] + 0.159332 photon (608 to 666 nm, orange/red) [outside] + 0.0351273 photon (659 to 684 nm, red) [outside] + 0.037872 photon (662 to 691 nm, red) [outside] (rxn34333)
- photon (380 to 750 nm, visible spectrum) [third compartment] <=> 9.86916e-05 photon (281 to 306 nm, UVB) [inside] + 0.0979155 photon (406 to 454 nm, indigo/blue) [outside] + 0.15074 photon (378 to 482 nm, violet/blue) [outside] + 0.107797 photon (417 to 472 nm, indigo/blue) [outside] + 0.111377 photon (451 to 526 nm, blue/green) [inside] + 0.194659 photon (608 to 666 nm, orange/red) [outside] + 0.0307226 photon (659 to 684 nm, red) [outside] + 0.0313578 photon (662 to 691 nm, red) [outside] (rxn34334)
- photon (380 to 750 nm, visible spectrum) [third compartment] <=> 0.12093 photon (406 to 454 nm, indigo/blue) [inside] + 0.191655 photon (378 to 482 nm, violet/blue) [inside] + 0.134004 photon (417 to 472 nm, indigo/blue) [inside] + 0.190838 photon (451 to 526 nm, blue/green) [outside] + 0.119049 photon (608 to 666 nm, orange/red) [inside] + 0.0401929 photon (659 to 684 nm, red) [inside] + 0.0452113 photon (662 to 691 nm, red) [inside] (rxn34335)
- photon (380 to 750 nm, visible spectrum) [third compartment] <=> 0.0151965 photon (406 to 454 nm, indigo/blue) [inside] + 0.0328055 photon (378 to 482 nm, violet/blue) [inside] + 0.02772 photon (417 to 472 nm, indigo/blue) [inside] + 0.0581938 photon (451 to 526 nm, blue/green) [outside] + 0.242893 photon (608 to 666 nm, orange/red) [inside] + 0.0514568 photon (659 to 684 nm, red) [inside] + 0.0536969 photon (662 to 691 nm, red) [inside] (rxn34336)
- photon (380 to 750 nm, visible spectrum) [third compartment] <=> 4.11266e-05 photon (281 to 306 nm, UVB) [inside] + 0.0754123 photon (406 to 454 nm, indigo/blue) [outside] + 0.117406 photon (378 to 482 nm, violet/blue) [outside] + 0.0830332 photon (417 to 472 nm, indigo/blue) [outside] + 0.0941283 photon (451 to 526 nm, blue/green) [inside] + 0.20333 photon (608 to 666 nm, orange/red) [outside] + 0.0570026 photon (659 to 684 nm, red) [outside] + 0.0643077 photon (662 to 691 nm, red) [outside] (rxn34337)
- photon (380 to 750 nm, visible spectrum) [third compartment] <=> 0.000222204 photon (281 to 306 nm, UVB) [inside] + 0.00711767 photon (406 to 454 nm, indigo/blue) [outside] + 0.0459156 photon (378 to 482 nm, violet/blue) [outside] + 0.0273521 photon (417 to 472 nm, indigo/blue) [outside] + 0.151853 photon (451 to 526 nm, blue/green) [inside] + 0.256809 photon (608 to 666 nm, orange/red) [outside] + 0.0703213 photon (659 to 684 nm, red) [outside] + 0.0753153 photon (662 to 691 nm, red) [outside] (rxn34338)
Consumed in:
- 2 H2O + 4 photon (378 to 482 nm, violet/blue) + 2 oxidized plastoquinone <=> O2 (Dummy metabolite to resolve Type IV path) + 2 reduced plastoquinone (rxn35366)